Proposed model for the CD271 regulation and potential downstream effects mediating drug resistance and metastasis
The role of the cancer stem cell marker CD271 in DNA damage response and drug resistance of melanoma cells. T Redmer, et al. Oncogenesis. 2017 Jan;6(1):e291. PMC5294251, F7

Proposed model for the CD271 regulation and potential downstream effects mediating drug resistance and metastasis. (a) Alkylating drugs (fotemustine, TMZ), TOP2A inhibitors (etoposide) or inter-cross-linking agents (cisplatin) induce expression of CD271 in MeWoPar cells. (b) Drug-dependent DNA damage results in activation of the ataxia telangiectasia mutated (ATM)/ataxia telangiectasia and RAD3-related (ATR) pathway leading to formation of stabilized p53 (p-p53S15) and γH2AX. Stabilized p53 may regulate expression of CD271. (c) Phenotypic consequences associated with increased CD271 expression levels. Left: drug-sensitive cell population (CD271 low), middle: Short-term drug treatment of sensitive cell population (CD271 intermediate), right: drug-resistant cell population (CD271 high), prone to metastasis. (d) Left: Downstream consequences of enhanced CD271/NGFR expression by drug treatment or overexpression (NGFR-GFP). Right: sustained expression of CD271 regulating drug resistance (FGF13, TOP2A, NEK2) and metastasis-associated (RAD51AP1, TOP2A) genes.

Candidate Homo sapiens genes, from OCR of the figure and alias matching: ATR, TOP2A, ATM, PRKDC, MDC1, H2AX, NGF, FGF13, RAD51AP1, NEK2
